Pathway figure: BRD4 is involved in the transforming growth factor B (TGF-ß)/SMAD signaling pathway
Paper: Bromodomain and Extraterminal Proteins as Novel Epigenetic Targets for Renal Diseases. Jose Luis Morgado-Pascual, et al. Front Pharmacol. 2019;10:1315. PMC6857099, F4
Possible Homo sapiens genes, matched automatically to the figure's text: SMAD2, SMAD3, SMAD7, SMAD4, BRD4

Caption: BRD4 is involved in the transforming growth factor β (TGF-ß)/SMAD signaling pathway. BRD4 interacts with the components of this signaling pathway to regulate the expression of genes related to the synthesis of extracellular matrix proteins (MEC) and fibrosis.
